Organism: Arabidopsis thaliana
EC: 4.2.3.19

## Function
Catalyzes the conversion of ent-copalyl diphosphate to the gibberellin precursor ent-kaur-16-ene.

## Reactions catalysed
Ent-copalyl diphosphate => ent-Kaurene + Pyrophosphate
ent-Copalyl diphosphate => ent-16-Kaurene + Pyrophosphate

Enzyme or complex: Ent-kaur-16-ene synthase, chloroplastic (GA2, UniProt Q9SAK2)